PLC beta signaling ( GPCR GroupI metabotropic glutamate receptor signaling pathway )

Organism: Homo sapiens
Source: INOH (Pathway Commons 12) IEV_0000065

Contains the pathways:
- Cytosolic calcium ion concentration elevation (through IP3 receptor) ( GPCR GroupI metabotropic glutamate receptor signaling pathway )

PMID: 14734786

Steps in order:

1. Binding
Equation: G alpha q_GTP [plasma membrane] + PLC beta [integral component of plasma membrane] → adenylate cyclase:G alpha q_GTP [plasma membrane]
Where:
  G alpha q_GTP = complex of G alpha q, GTP
  G alpha q: any of GNAQ
  PLC beta: any of PLCB2, PLCB4, PLCB1, PLCB3
  adenylate cyclase:G alpha q_GTP = complex of G alpha q_GTP, PLC beta
PMID: 14734786
Leads to: step 2

2. Hydrolysis
Equation: PIP2 [plasma membrane (intrinsic to internal side of plasmamembrane)] → DAG [plasma membrane (intrinsic to internal side of plasmamembrane)] + IP3 [extrinsic component of cytoplasmic side of plasma membrane]
Enzyme or catalyst: PLC beta [integral component of plasma membrane]
Where:
  PIP2 = 1-phosphatidyl-1D-myo-inositol 4,5-bisphosphate
  DAG = diglyceride
  IP3 = 1D-myo-inositol 1,4,5-trisphosphate
PMID: 17376402, 11752597, 11672421

Genes (sub-pathways included) (7): GNAQ, ITPR1, ITPR3, PLCB1, PLCB2, PLCB3, PLCB4